Pathway figure: Schematic representation of p30 functions
Paper: The need to accessorize: molecular roles of HTLV-1 p30 and HTLV-2 p28 accessory proteins in the viral life cycle. Rajaneesh Anupam, et al. Front Microbiol. 2013;4:275. PMC3774995, FIGURE 2
Automatic matches of the figure's words to Homo sapiens gene names (unchecked): TLR4, CDK2, MYC, ATM

Caption: (A) Schematic representation of p30 functions. (1) Interaction of p300 and p30 influences cellular gene expression (2) p30 inhibits PU.1 transcriptional activity, affecting TLR4 expression and ultimately the innate immune response. (3) p30 activates Myc-mediated transcription by recruiting TIP60. (4) p30 disrupts p300 recruitment to the TRE by Tax thereby reducing viral gene transcription. (5) p30 inhibits tax/rex mRNA export possibly through REGγ interaction, Rex counteracts p30 inhibitory function. (6) p30 causes increased phosphorylation in cdc25C on S216 and reduced phosphorylation on S198 leading to G2/M checkpoint activation. (7) p30 disrupts Cyclin E-CDK2 complex formation causing delayed S phase entry. (8) p30 interaction with Regγ down-regulates ATM levels, in addition p30 inhibits MRN complex formation during DNA damage activating NHEJ. (B) Schematic representation of p28 functions. p28 is recruited by Tax to the viral promoter where it co-migrates with the transcriptional machinery until the response element is made. p28 interacts with tax/rex mRNA and inhibits its nuclear export by modulating the Tap/p15 pathway. p28 interaction with PRMT5 leads to reduced viral gene expression.
